Organism: Homo sapiens

Receptors in cell-cell communication lists:
CD28 (T-cell-specific surface glycoprotein CD28): listed by Baccin 2019 (via LIANA), CellChatDB (via LIANA), CellChatDB v2, CellPhoneDB v5, CellTalkDB, Cellinker (via LIANA), ConnectomeDB2025, ICELLNET (via LIANA), ICELLNET v2, LIANA consensus, LRdb, NicheNet v1, NicheNet v2, OmniPath ligrecextra, connectomeDB2020, iTALK; [this ligand] signalling; cell-cell contact; ligand-receptor; Checkpoint: B7; plasma membrane; secreted ligand; stimulation; checkpoint; PMID 23954143, 18205792, 33363541, 7534620, 9184909, 22437870, 21530327, 21487479, 7513726, 11021528, 21931534
CTLA4 (Cytotoxic T-lymphocyte protein 4): listed by CellChatDB (via LIANA), CellChatDB v2, CellPhoneDB v5, CellTalkDB, Cellinker (via LIANA), ConnectomeDB2025, ICELLNET (via LIANA), ICELLNET v2, LIANA consensus, LRdb, NicheNet v1, NicheNet v2, OmniPath ligrecextra, connectomeDB2020, iTALK; [this ligand] signalling; cell-cell contact; ligand-receptor; Checkpoint: B7; plasma membrane; secreted ligand; stimulation; checkpoint; PMID 23954143, 10583602, 11976720, 35999394, 22437870, 25241761, 11279501, 21982860, 9856951, 7694153, 12582153, 21530327, 7513726, 11021528, 12606712, 23223433, 12071705, 11162656, 17145710
CD80 (T-lymphocyte activation antigen CD80): listed by NicheNet v1; predicted

Ligand: CD86
Protein name: T-lymphocyte activation antigen CD86